Olfr1360 (MGI:MGI:3031194)
GO-CAM causal activity model. Organism: Mus musculus.

Annotated activities:
- Or2b2b acts causally upstream of or within G protein-coupled receptor signaling pathway [sequence orthology: PMID 14611657]
- Or2b2b acts causally upstream of or within sensory perception of smell [sequence orthology: PMID 14611657]
- Or2b2b has olfactory receptor activity [sequence orthology: PMID 14611657]
Other statements:
- Or2b2b (located in membrane) [sequence orthology: PMID 14611657]